Curated chemical-gene interactions, Comparative Toxicogenomics Database
Organism: organism not stated

Effects on cell and tissue processes:
- the compound inhibits the reaction [TTR protein results in increased amyloid fibril formation] (PMID 25595224)

Compound: CLR01 compound (MeSH C583031)
